RHEA:56172: FMN + O2 = 8-demethyl-8-formylriboflavin 5'-phosphate + H2O

Left side:
- FMN [FMN(3−)]: CHEBI:58210; formula C17H18N4O9P, charge -3; SMILES Cc1cc2nc3c(=O)[n-]c(=O)nc-3n(C[C@H](O)[C@H](O)[C@H](O)COP(=O)([O-])[O-])c2cc1C
- O2 [dioxygen]: CHEBI:15379; formula O2, charge 0; SMILES O=O
Right side:
- 8-demethyl-8-formylriboflavin 5'-phosphate [8-formyl-8-demethylriboflavin 5'-phosphate(3−)]: CHEBI:139570; formula C17H16N4O10P, charge -3; SMILES Cc1cc2nc3c(=O)[n-]c(=O)nc-3n(C[C@H](O)[C@H](O)[C@H](O)COP(=O)([O-])[O-])c2cc1C=O
- H2O [water]: CHEBI:15377; formula H2O, charge 0; SMILES O
Reaction SMILES (left to right): CC1=C(C)C=C2C(=C1)/N=C1/C(=O)[N-]C(=O)N=C1N2C[C@H](O)[C@H](O)[C@H](O)COP(=O)([O-])[O-].O=O>>[H]C(=O)C1=CC2=C(C=C1C)N=C1C(=O)[N-]C(=O)N=C1N2C[C@H](O)[C@H](O)[C@H](O)COP(=O)([O-])[O-].[H]O[H]
Status: approved, chemically balanced.
Cross-references: MetaCyc RXN-18509
Comment: RHEA:56172 part-of RHEA:54992

Literature: PMID:27331868, PMID:27981706, PMID:27062037
